Dephosphorylated cyclin-dependent kinase 1 (Cyclin-dependent kinase 1, CDC28, UniProt P00546)

Organism: Saccharomyces cerevisiae S288C
EC: 2.7.11.22

Regulation:
M-phase inducer phosphatase activates (+) Dephosphorylated cyclin-dependent kinase 1

Function:
Cyclin-dependent kinase (CDK) catalytic subunit; master regulator of mitotic and meiotic cell cycles; alternately associates with G1, S, G2/M phase cyclins, which provide substrate specificity; regulates basal transcription, chromosome dynamics, growth, morphogenesis; transcript induction in osmostress involves antisense RNA; human homologs CDK1, CDK2, CDK3 can each complement yeast cdc28 thermosensitive mutants; human CDK1, CDK2 can each complement yeast cdc28 null mutant . - Yeast Genome